Enzyme: beta-glucogallin---tetrakisgalloylglucose O-galloyltransferase
EC 2.3.1.143
Class: Transferases > Acyltransferases > Transferring groups other than aminoacyl groups
Systematic name: 1-O-galloyl-beta-D-glucose:1,2,3,6-tetrakis-O-galloyl-beta-D-glucose 4-O-galloyltransferase
Also called: beta-glucogallin-tetragalloylglucose 4-galloyltransferase; beta-glucogallin:1,2,3,6-tetra-O-galloylglucose 4-O-galloyltransferase; beta-glucogallin:1,2,3,6-tetra-O-galloyl-beta-D-glucose 4-O-galloyltransferase

Reaction
  1-O-galloyl-beta-D-glucose + 1,2,3,6-tetrakis-O-galloyl-beta-D-glucose = D-glucose + 1,2,3,4,6-pentakis-O-galloyl-beta-D-glucose

Reactions in KEGG
  1-O-Galloyl-beta-D-glucose + 1,2,3,6-Tetrakis-O-galloyl-beta-D-glucose <=> D-Glucose + Pentagalloylglucose (R04498)

Substrates
  1-O-galloyl-beta-D-glucose; 1,2,3,6-tetrakis-O-galloyl-beta-D-glucose

Products
  D-glucose; 1,2,3,4,6-pentakis-O-galloyl-beta-D-glucose

Pathways
  Biosynthesis of various plant secondary metabolites (map00999)

History
  EC 2.3.1.143 created 1992

References
  Cammann J et al. Biosynthesis of gallotannins: beta-glucogallin-dependent formation of 1,2,3,4,6-pentagalloylglucose by enzymatic galloylation of 1,2,3,6-tetragalloylglucose. Arch Biochem Biophys 273:58-63 (1989) PMID:2757399
